# COPS2
Organism: Homo sapiens
Identifier: P61201
Protein name: COP9 signalosome complex subunit 2

Regulation collected from pathway and interaction resources:
- ING2 (Inhibitor of growth protein 2) activates COPS2 [SPIKE, Wang; PMID 17929852]
- MAPK8 (Mitogen-activated protein kinase 8) acts on COPS2 [HPRD, PhosphoPoint; PMID 10585392]
- AR (Androgen receptor) regulates transcription of COPS2 [HTRIdb; PMID 20610535]
- E2F4 (Transcription factor E2F4) regulates transcription of COPS2 [HTRIdb; PMID 17531812]
- FOXP3 (Forkhead box protein P3) regulates transcription of COPS2 [HTRIdb; PMID 20554955]
- Transcription factors without a cited paper, each regulates transcription of COPS2: ETS1 [PAZAR, RegNetwork, TRED, DoRothEA confidence A]
- Binding partners, no direction known: COPS2 [HINT, HPRD; PMID 12615944, 25043011, 27029275, 32034103]; COPS3 [HINT, HPRD, InnateDB, IntAct, Lit-BM-17; PMID 10903862, 20399188, 24421388, 25043011, 27029275, 31444342, 32034103, 33961781, 38332366, 11285227, 11337588, 9535219, 11967155, 16036220, 16045761, 26186194, 26456823]; COPS4 [HINT, HPRD; PMID 25043011, 27029275, 31444342, 32034103, 33961781, 38332366, 11285227, 11337588, 14647295, 9707402]; COPS5 [HINT, HPRD, Lit-BM-17; PMID 10903862, 19615732, 20399188, 25043011, 26976604, 27029275, 31444342, 32034103, 33961781, 38332366, 11285227, 11337588, 16045761, 16624822, 18850735, 21145461, 23408908, 26186194]; COPS6 [HINT, HPRD, Lit-BM-17; PMID 10903862, 19615732, 25043011, 27029275, 31444342, 32034103, 33961781, 38332366, 11285227, 11337588, 16045761, 21145461, 26186194]; COPS7A [HINT, HPRD, Lit-BM-17; PMID 10903862, 25043011, 26496610, 27029275, 33961781, 11285227, 11337588, 12628923, 26186194, 27833851]; COPS8 [HINT, HPRD; PMID 25043011, 31444342, 33961781, 11285227, 11337588]; CUL1 [HINT, InnateDB; PMID 19141280, 21145461, 26976604, 32047038, 16036220]; CUL4A [BioGRID, HINT, Lit-BM-17; PMID 32493769, 25349427, 26976604, 27029275, 32047038, 33961781, 16964240, 18606781, 19295130, 21145461, 26186194]; GFER [HPRD, IntAct, SPIKE; PMID 15304329]; GPS1 [HINT, HPRD, HuRI, InnateDB, IntAct, Lit-BM-17; PMID 10903862, 11114242, 11285227, 11337588, 19141280, 20399188, 24421388, 25043011, 27029275, 31444342, 32034103, 33961781, 38332366, 19444310, 32296183, 16045761, 22414063, 26186194]; ING1 [SPIKE; PMID 17929852]; IRF8 [HINT, HPRD, InnateDB, Lit-BM-17; PMID 10991940, 21903422]; NIF3L1 [HPRD, Lit-BM-17, SPIKE; PMID 12522100, 16713569]; NR0B1 [HPRD, Lit-BM-17, MPPI, SPIKE; PMID 10713076, 16713569]; NR2F1 [HPRD, MPPI; PMID 10207062]; RARA [HPRD, MPPI, SPIKE; PMID 10207062, 16713569]; RXRA [HPRD, SPIKE; PMID 7776974, 16189514]; THRA [HINT, HPRD, Lit-BM-17, MPPI, SPIKE; PMID 10207062, 10877839, 16189514]; THRB [HINT, HPRD, MPPI; PMID 10207062, 10713076, 7776974]

Intercellular roles and location: intracellular